Organism: Saccharomyces cerevisiae S288C
EC: 2.1.2.2

Reactions catalysed
10-Formyltetrahydrofolate + 5'-Phosphoribosyl-N-formylglycinamide => Tetrahydrofolate + 5'-Phosphoribosyl-N-formylglycinamide

Enzyme or complex: glycinamide ribotide transformylase (ADE8, UniProt P04161)